A KEGG reference pathway (all organisms)

## Interactions and regulation
  Key: -> activation, -| inhibition, => induced expression, =| repressed expression, --- binding, -+- dissociation, ..> indirect effect, -/- lost interaction, ... state change.
  TLR9 -> MYD88
  TLR2/TLR4 -> MYD88
  CSP --- SDC1/SDC2; LRP1
  TRAP --- SDC1/SDC2
  HGF -> MET
  PVDR --- ACKR1
  EBA175 --- GYPA/GYPB
  EBA140 --- GYPC
  PFEMP1 --- CD36; PECAM1; VCAM1; THBS1/THBS2S; SELE; ICAM1
  PFEMP1 --- Chondroitin 4-sulfate; Hyaluronic acid
  PFEMP1 --- Type II A antigen/Type II B antigen
  PFEMP1 --- CR1
  ITGAL/ITGB2 --- ICAM1
  TNFSF5 --- TNFRSF5

## Orthologs on the map
  tumor necrosis factor superfamily, member 2 (TNF, TNFA, K03156): human TNF
  tumor necrosis factor receptor superfamily member 5 (TNFRSF5, CD40, K03160): human CD40
  tumor necrosis factor ligand superfamily member 5 (TNFSF5, CD40L, K03161): human CD40LG
  complement component (3b/4b) receptor 1 (CR1, CD35, K04011): human CR1, CR1L
  interleukin 1 beta (IL1B, K04519): human IL1B
  low-density lipoprotein receptor-related protein 1 (alpha-2-macroglobulin receptor) (LRP1, CD91, K04550): human LRP1
  thrombospondin 2/3/4/5 (THBS2S, K04659): human COMP, THBS2, THBS3, THBS4
  interferon gamma (IFNG, K04687): human IFNG
  myeloid differentiation primary response protein MyD88 (MYD88, K04729): human MYD88
  proto-oncogene tyrosine-protein kinase Met (MET, HGFR, K05099) [EC 2.7.10.1]: human MET
  interleukin 6 (IL6, K05405): human IL6
  interleukin 12A (IL12A, K05406): human IL12A
  granulocyte colony-stimulating factor (CSF3, GCSF, K05423): human CSF3
  interleukin 10 (IL10, CSIF, K05443): human IL10
  hepatocyte growth factor (HGF, K05460): human HGF
  interleukin 18 (IL18, IL1F4, K05482): human IL18
  integrin alpha L (ITGAL, CD11a, K05718): human ITGAL
  syndecan 1 (SDC1, CD138, K06257): human SDC1
  CD36 antigen (CD36, K06259): human CD36
  integrin beta 2 (ITGB2, CD18, K06464): human ITGB2
  platelet/endothelial cell adhesion molecule (PECAM1, CD31, K06471): human PECAM1
  intercellular adhesion molecule 1 (ICAM1, CD54, K06490): human ICAM1
  selectin, endothelial cell (SELE, CD62E, K06494): human SELE
  selectin, platelet (SELP, CD62P, K06496): human SELP
  CD81 antigen (CD81, TAPA1, K06508): human CD81
  vascular cell adhesion molecule 1 (VCAM1, CD106, K06527): human VCAM1
  killer cell lectin-like receptor subfamily B (KLRB, CD161, K06543): human KLRB1
  atypical chemokine receptor 1 (ACKR1, DARC, K06574): human ACKR1
  glycophorin A (GYPA, CD235a, K06575): human GYPA
  glycophorin C (GYPC, CD236, K06576): human GYPC
  killer cell lectin-like receptor subfamily K member 1 (KLRK1, CD314, K06728): human KLRC4-KLRK1, KLRK1
  interleukin 8 (IL8, CXCL8, K10030): human CXCL8
  toll-like receptor 2 (TLR2, CD282, K10159): human TLR2
  toll-like receptor 4 (TLR4, CD284, K10160): human TLR4
  toll-like receptor 9 (TLR9, CD289, K10161): human TLR9
  T cell receptor alpha chain V region (TRAV, K10784)
  T-cell receptor beta chain V region (TRBV, K10785)
  transforming growth factor beta-1 (TGFB1, K13375): human TGFB1
  transforming growth factor beta-2 (TGFB2, K13376): human TGFB2
  transforming growth factor beta-3 (TGFB3, K13377): human TGFB3
  hemoglobin subunit alpha (HBA, K13822): human HBA1, HBA2
  hemoglobin subunit beta (HBB, K13823): human HBB
  sporozoite microneme protein (SPECT, K13833)
  sporozoite microneme protein 2 (SPECT2, K13834)
  cell-traversal protein for ookinetes and sporozoites (CELTOS, K13835)
  circumsporozoite protein (CSP, K13836)
  thrombospondin-related anonymous protein (TRAP, K13837)
  merozoite surface protein 1 (MSP1, K13838)
  merozoite surface protein 2 (MSP2, K13839)
  merozoite surface protein 3 (MSP3, K13840)
  merozoite surface protein 4 (MSP4, K13841)
  merozoite surface protein 5 (MSP5, K13842)
  merozoite surface protein 6 (MSP6, K13843)
  merozoite surface protein 8 (MSP8, K13844)
  apical merozoite antigen 1 (AMA-1, K13845)
  Duffy binding protein (PVDR, DBP, K13846)
  erythrocyte-binding antigen 175 (EBA175, K13847)
  erythrocyte-binding antigen 140 (EBA140, K13848)
  reticulocyte-binding protein (RBP, K13849)
  erythrocyte membrane protein 1 (PFEMP1, K13850)
  repetitive interspersed family protein (RIF, K13851)
  subtelomeric variable open reading frame (STEVOR, K13852)
  C-C motif chemokine 2 (CCL2, MCP1, K14624): human CCL2
  syndecan 2 (SDC2, CD362, K16336): human SDC2
  thrombospondin 1 (THBS1, K16857): human THBS1
  glycophorin B (GYPB, CD235b, K20925): human GYPB
  killer cell lectin-like receptor subfamily A (KLRA, LY49, K23459)

## Compounds
  Nitric oxide (C00533)
  Chondroitin 4-sulfate (C00634)
  Type II B antigen (G00052)
  Type II A antigen (G00054)
  Hyaluronic acid (G10505)

This pathway is Malaria.
KEGG reference pathway map05144
Class: Human Diseases > Infectious disease: parasitic

Plasmodium protozoa are parasites that account for malaria infection. Sporozoite forms of the parasite are injected by mosquito bites under the skin and are carried to the liver where they develop into the merozoite form. Sporozoite invasion of hepatocytes is mediated by parasite surface protein like CSP. Subsequent infection into red blood cells (RBCs) by merozoites causes malaria disease via aberrant cytokine production and sequestration of parasite-infected red blood cells (pRBCs) to host endothelium. Microvasculature sequestration in the brain brings about cerebral malaria that can results in death or persisting neurological impairment. PfEMP1 has been suggested as the key adhesive molecule of pRBCs.

## Diseases
  Malaria (H00361)

## Related pathways
  Apoptosis (map04210)
  Cell adhesion molecule (CAM) interaction (map04514)
  Complement and coagulation cascades (map04610)
  Toll-like receptor signaling pathway (map04620)

## References
  Morahan BJ et al. No TRAP, no invasion. Trends Parasitol 25:77-84 (2009) doi:10.1016/j.pt.2008.11.004
  Shakibaei M and Frevert U. Dual interaction of the malaria circumsporozoite protein with the low density lipoprotein receptor-related protein (LRP) and heparan sulfate proteoglycans. J Exp Med 184:1699-711 (1996) PMID:8920859
  Silvie O et al. Malaria sporozoite: migrating for a living. Trends Mol Med 10:97-100; discussion 100-1 (2004) doi:10.1016/j.molmed.2004.01.004
  Mota MM et al. Targeting Plasmodium host cells: survival within hepatocytes. Trends Mol Med 10:487-92 (2004) doi:10.1016/j.molmed.2004.08.003
  Cowman AF and Crabb BS. The Plasmodium falciparum genome--a blueprint for erythrocyte invasion. Science 298:126-8 (2002) doi:10.1126/science.1078169
  O'Donnell RA and Blackman MJ. The role of malaria merozoite proteases in red blood cell invasion. Curr Opin Microbiol 8:422-7 (2005) doi:10.1016/j.mib.2005.06.018
  Iyer J et al. Invasion of host cells by malaria parasites: a tale of two protein families. Mol Microbiol 65:231-49 (2007) doi:10.1111/j.1365-2958.2007.05791.x
  Chitnis CE. Molecular insights into receptors used by malaria parasites for erythrocyte invasion. Curr Opin Hematol 8:85-91 (2001) doi:10.1097/00062752-200103000-00005
  Rasti N et al. Molecular aspects of malaria pathogenesis. FEMS Immunol Med Microbiol 41:9-26 (2004) doi:10.1016/j.femsim.2004.01.010
  Clark IA et al. Proposed link between cytokines, nitric oxide and human cerebral malaria. Parasitol Today 7:205-7 (1991) doi:10.1016/0169-4758(91)90142-B
  Hisaeda H et al. Malaria parasites require TLR9 signaling for immune evasion by activating regulatory T cells. J Immunol 180:2496-503 (2008) doi:10.4049/jimmunol.180.4.2496
  Chen Q et al. Molecular aspects of severe malaria. Clin Microbiol Rev 13:439-50 (2000) doi:10.1128/CMR.13.3.439-450.2000
  Miller LH et al. The pathogenic basis of malaria. Nature 415:673-9 (2002) doi:10.1038/415673a
  Faille D et al. Platelet-endothelial cell interactions in cerebral malaria: the end of a cordial understanding. Thromb Haemost 102:1093-102 (2009) doi:10.1160/TH09-05-0337
  Schofield L and Grau GE. Immunological processes in malaria pathogenesis. Nat Rev Immunol 5:722-35 (2005) doi:10.1038/nri1686
  Ishino T et al. Cell-passage activity is required for the malarial parasite to cross the liver sinusoidal cell layer. PLoS Biol 2:E4 (2004) doi:10.1371/journal.pbio.0020004
  Kariu T et al. CelTOS, a novel malarial protein that mediates transmission to mosquito and vertebrate hosts. Mol Microbiol 59:1369-79 (2006) doi:10.1111/j.1365-2958.2005.05024.x
  Cox D and McConkey S. The role of platelets in the pathogenesis of cerebral malaria. Cell Mol Life Sci 67:557-68 (2010) doi:10.1007/s00018-009-0211-3
  PubMed ids linked to this entry: 10885986, 11224682, 11832955, 12364790, 14737184, 15094163, 15106591, 15463497, 15464448, 16019257, 16138104, 16468982, 17630968, 18250459, 19101208, 19967139, 20091081, 8920859
